# Kyanoviridae head maturation protease
KEGG ortholog K27821

Functional classification:
* KEGG Orthology (KO) > Not Included in Pathway or Brite > Unclassified: genetic information processing > Viral proteins
